Bacteriochlorophyll biosynthesis (light-independent) in Rhodopseudomonas palustris (strain TIE-1)

Class: Porphyrin-containing compound metabolism

Member: Aerobic magnesium-protoporphyrin IX monomethyl ester [oxidative] cyclase, gene acsF (Rpal_1740), UniProt B3Q7D4, EC 1.14.13.81
  Mg-protoporphyrin IX 13-monomethyl ester + 3 NADPH + 3 O2 + 2 H(+) = 3,8-divinyl protochlorophyllide a + 3 NADP(+) + 5 H2O [RHEA:33235]
  Cofactors: Fe cation
  Evidence for the pathway: by sequence model
Member: Light-independent protochlorophyllide reductase subunit B, gene bchB (Rpal_1731), UniProt B3Q7C5, EC 1.3.7.7
  chlorophyllide a + oxidized 2[4Fe-4S]-[ferredoxin] + 2 ADP + 2 phosphate = protochlorophyllide a + reduced 2[4Fe-4S]-[ferredoxin] + 2 ATP + 2 H2O [RHEA:28202]
  Cofactors: [4Fe-4S] cluster
  Function: Component of the dark-operative protochlorophyllide reductase (DPOR) that uses Mg-ATP and reduced ferredoxin to reduce ring D of protochlorophyllide (Pchlide) to form chlorophyllide a (Chlide). This reaction is light-independent. The NB-protein (BchN-BchB) is the catalytic component of the complex.
  Evidence for the pathway: by sequence model
Member: Light-independent protochlorophyllide reductase subunit N, gene bchN (Rpal_1730), UniProt B3Q7C4, EC 1.3.7.7
  chlorophyllide a + oxidized 2[4Fe-4S]-[ferredoxin] + 2 ADP + 2 phosphate = protochlorophyllide a + reduced 2[4Fe-4S]-[ferredoxin] + 2 ATP + 2 H2O [RHEA:28202]
  Cofactors: [4Fe-4S] cluster
  Function: Component of the dark-operative protochlorophyllide reductase (DPOR) that uses Mg-ATP and reduced ferredoxin to reduce ring D of protochlorophyllide (Pchlide) to form chlorophyllide a (Chlide). This reaction is light-independent. The NB-protein (BchN-BchB) is the catalytic component of the complex.
  Evidence for the pathway: by sequence model
